ING4 (inhibitor of growth family member 4)
Homo sapiens, CollecTRI2

Regulator class: transcription cofactor
Content: signed links from curated resources and from text mining of abstracts (ExTRI2); counts in brackets are statements of an increase or a decrease

Activated targets (24):
- EGR1 (early growth response 1): ExTRI2; PMID 33365078
- MPO (myeloperoxidase): ExTRI2; PMID 27752292
- PMAIP1 (phorbol-12-myristate-13-acetate-induced protein 1): ExTRI2 (2 up, 0 down); PMID 26564429, 26530780
- COL11A2 (collagen type XI alpha 2 chain): ExTRI2 (3 up, 0 down); PMID 26564429, 26530780, 21988227
- TDG (thymine DNA glycosylase): ExTRI2; PMID 26544625
- CDKN1B (cyclin dependent kinase inhibitor 1B): TRRUST; PMID 20707719, 18399550
- FADD (Fas associated via death domain): ExTRI2; PMID 21988227
- NFKBIA (NFKB inhibitor alpha): ExTRI2; PMID 21971889, 20534538
- BBC3 (BCL2 binding component 3): ExTRI2 (2 up, 0 down); PMID 26564429, 26530780
- CDKN1A (cyclin dependent kinase inhibitor 1A): ExTRI2, TRRUST (9 up, 0 down); PMID 15882981, 20707719, 26936485, 27806345, 12750254, 15251430, 21454715, 22842937 and 1 more
- CDH1 (cadherin 1): ExTRI2; PMID 26936485
- DCTN6 (dynactin subunit 6): ExTRI2 (14 up, 1 down); PMID 18399550, 19430401, 35075768, 25326586, 24750000, 22842937, 21988227, 20707719 and 1 more
- CASP3 (caspase 3): ExTRI2, TRRUST (7 up, 2 down); PMID 19895734, 26564429, 24581166, 21781511, 29207034, 19430401, 35075768, 26530780
- BID (BH3 interacting domain death agonist): ExTRI2; PMID 21988227
- FASLG (Fas ligand): ExTRI2 (2 up, 0 down); PMID 24581166, 21988227
- CD44 (CD44 molecule (IN blood group)): ExTRI2; PMID 35496267
- NANOG (Nanog homeobox): ExTRI2; PMID 35496267
- CASP9 (caspase 9): ExTRI2 (2 up, 0 down); PMID 26564429, 26530780
- TP53 (tumor protein p53): ExTRI2, TRRUST (10 up, 0 down); PMID 19895734, 26564429, 21454715, 21211316, 30403588, 26530780, 21177815, 35075768 and 4 more
- FAS (Fas cell surface death receptor): ExTRI2 (3 up, 1 down); PMID 26544625, 24581166, 21988227, 21660060
- BAK1 (BCL2 antagonist/killer 1): ExTRI2; PMID 21988227
- BAX (BCL2 associated X, apoptosis regulator): ExTRI2, TRRUST (21 up, 0 down); PMID 20707719, 17939406, 26564429, 21211316, 21781511, 23969950, 27484725, 26530780 and 10 more
- POU5F1 (POU class 5 homeobox 1): ExTRI2; PMID 35496267
- PRTN3 (proteinase 3): ExTRI2; PMID 27752292

Repressed targets (37):
- ANGPT1 (angiopoietin 1): ExTRI2, TRRUST (0 up, 2 down); PMID 20707719
- BCL2 (BCL2 apoptosis regulator): ExTRI2, TRRUST (0 up, 20 down); PMID 19895734, 20707719, 17939406, 26564429, 23969950, 19034511, 21781511, 24750000 and 10 more
- STAT3 (signal transducer and activator of transcription 3): ExTRI2 (0 up, 2 down); PMID 26045800
- CXCL8 (C-X-C motif chemokine ligand 8): ExTRI2, TRRUST (0 up, 7 down); PMID 17848618, 20707719, 15831231, 21971889, 26936485, 19409049, 18789575, 21988227
- PARP1 (poly(ADP-ribose) polymerase 1): ExTRI2 (0 up, 2 down); PMID 29805679, 29207034
- HIF1A (hypoxia inducible factor 1 subunit alpha): ExTRI2 (1 up, 8 down); PMID 33365078, 31059086, 31239073, 33778834, 21211316, 26564429
- IL6 (interleukin 6): ExTRI2 (0 up, 6 down); PMID 21056991, 21971889, 26936485, 18789575, 19409049
- MYC (MYC proto-oncogene, bHLH transcription factor): ExTRI2 (1 up, 1 down); PMID 23603392, 35496267
- CD274 (CD274 molecule): ExTRI2; PMID 37870169
- ESR1 (estrogen receptor 1): ExTRI2 (0 up, 2 down); PMID 27895513
- MMP2 (matrix metallopeptidase 2): ExTRI2 (0 up, 7 down); PMID 30667053, 31059086, 27806345, 29496496, 19775294, 18789575, 25490312, 18375955
- ARL6IP5 (ARF like GTPase 6 interacting protein 5): ExTRI2, TRRUST (2 up, 1 down); PMID 24157826
- PTGS2 (prostaglandin-endoperoxide synthase 2): ExTRI2, TRRUST (0 up, 6 down); PMID 18399550, 21971889, 27806345, 24581166, 35075768
- VEGFA (vascular endothelial growth factor A): ExTRI2 (2 up, 8 down); PMID 30667053, 31059086, 25571952, 26936485, 26564429, 22842937, 21781511, 21988227
- SPP1 (secreted phosphoprotein 1): ExTRI2, TRRUST (0 up, 2 down); PMID 17848618
- ABCC1 (ATP binding cassette subfamily C member 1 (ABCC1 blood group)): ExTRI2; PMID 23969950
- MMP14 (matrix metallopeptidase 14): ExTRI2; PMID 33778834
- PIK3C3 (phosphatidylinositol 3-kinase catalytic subunit type 3): ExTRI2; PMID 29163768
- CASP8 (caspase 8): ExTRI2; PMID 29207034
- NGF (nerve growth factor): ExTRI2, TRRUST (0 up, 2 down); PMID 22078444
- RHOA (ras homolog family member A): ExTRI2; PMID 22078444
- BNIP3 (BCL2 interacting protein 3): ExTRI2; PMID 17848618
- NTRK1 (neurotrophic receptor tyrosine kinase 1): ExTRI2, TRRUST (0 up, 2 down); PMID 22078444
- SKP2 (S-phase kinase associated protein 2): ExTRI2, TRRUST (0 up, 4 down); PMID 18399550, 19430401
- PGP (phosphoglycolate phosphatase): ExTRI2; PMID 23969950
- CD34 (CD34 molecule): ExTRI2 (4 up, 6 down); PMID 26564429, 25571952, 22842937, 19409049, 20707719, 21660060, 35075768, 25326586 and 2 more
- KCNJ1 (potassium inwardly rectifying channel subfamily J member 1): ExTRI2; PMID 17517644
- MMP9 (matrix metallopeptidase 9): ExTRI2 (0 up, 4 down); PMID 30667053, 19775294, 29496496, 18789575, 25490312, 18375955
- CCND1 (cyclin D1): ExTRI2, TRRUST (0 up, 4 down); PMID 18399550, 19430401, 27421660
- VIM (vimentin): ExTRI2; PMID 26936485
- PECAM1 (platelet and endothelial cell adhesion molecule 1): ExTRI2; PMID 26530780
- DUSP4 (dual specificity phosphatase 4): ExTRI2 (0 up, 2 down); PMID 35496267
- DNMT1 (DNA methyltransferase 1): ExTRI2; PMID 35388759
- CDH2 (cadherin 2): ExTRI2; PMID 26936485
- CXCL10 (C-X-C motif chemokine ligand 10): ExTRI2; PMID 34871062
- BCL2L1 (BCL2 like 1): ExTRI2; PMID 21988227, 27421660
- SNAI1 (snail family transcriptional repressor 1): ExTRI2; PMID 26936485

Targets with no sign in the literature, given a negative sign by the database's default rules (3):
- ALDH1A2 (aldehyde dehydrogenase 1 family member A2): ExTRI2; PMID 35388759
- PLAU (plasminogen activator, urokinase): ExTRI2; PMID 19775294
- TNF (tumor necrosis factor): ExTRI2; PMID 21971889
